Deoxy-TTP (cpd29987) in ModelSEED biochemistry

Formed in:
- ATP + dTDP <=> ADP + Deoxy-TTP (rxn34044, EC 2.7.4.6)
- ADP [inside] + Deoxy-TTP [outside] <=> ADP [outside] + Deoxy-TTP [inside] (rxn34175)